MNXR178621: RXNQT-4372.d

Reaction: S-adenosyl-L-homocysteine (MNXM1102167) + plastoquinol A (MNXM680680) = S-adenosyl-L-methionine (MNXM1363767) + 2-demethyl-plastoquinol (MNXM479113)
Not balanced or not checked.
Compounds:
- S-adenosyl-L-homocysteine (MNXM1102167; chebi:57856), C14H20N6O5S, charge 0, SMILES NC1=NC=NC2=C1N=CN2[C@@H]1O[C@H](CSCC[C@H]([NH3+])C(=O)[O-])[C@@H](O)[C@H]1O
- plastoquinol A (MNXM680680; seedM:cpd29046)
- S-adenosyl-L-methionine (MNXM1363767; chebi:59789), C15H23N6O5S, charge 1, SMILES C[S+](CC[C@H]([NH3+])C(=O)[O-])C[C@H]1O[C@@H](N2C=NC3=C2N=CN=C3N)[C@H](O)[C@@H]1O
- 2-demethyl-plastoquinol (MNXM479113; seedM:cpd28737)

The same reaction in each source database:
- ModelSEED rxn28962 (RXNQT-4372.d): S-Adenosyl-L-methionine + H+ + 2-demethyl-plastoquinol = S-Adenosyl-homocysteine + plastoquinol A
